trichothecene biosynthetic gene cluster (FunBGCs FBGC00103)

Organism: Fusarium aff. graminearum CBS 119173
Core enzymes: TC (Tri5)

Genes, in cluster order
- Tri8 (ANO39725.1; 432 aa, -): esterase Tri8
- Tri3 (ANO39721.1; 511 aa, +): acetyltransferase Tri3
- Tri4 (ANO39723.1; 520 aa, -): cytochrome P450 monooxygenase Tri4
- Tri6 (ANO39728.1; 215 aa, +): transcription factor Tri6
- Tri5 (ANO39726.1; 375 aa, +): terpene synthase Tri5
- Tri10 (ANO39724.1; 420 aa, +): transcription factor Tri10
- Tri9 (ANO39729.1; 43 aa, -): hypothetical protein Tri9
- Tri11 (ANO39722.1; 492 aa, -): cytochrome P450 monooxygenase Tri11
- Tri12 (ANO39720.1; 589 aa, -): major facilitator superfamily transporter Tri12
- Tri14 (ANO39727.1; 371 aa, +): hypothetical protein Tri14

References: PMID 27845742, doi:10.3390/toxins8110330